Relations of Homo sapiens LINC01564 in Comparative Toxicogenomics Database, through Pathway Commons

LINC01564 is affected by N-Nitrosopyrrolidine [PMID 32234424]; O-methyleugenol [PMID 32234424]; octadecanoic acid [PMID 32347412]; silicon dioxide [PMID 34973136]; sodium arsenite [PMID 34032870].